AKR1B15 (Homo sapiens): relations recorded in Comparative Toxicogenomics Database

AKR1B15 controls consumption of 4-nitrobenzaldehyde [PMID 21276782]; Glyceraldehyde [PMID 21276782].
AKR1B15 is affected by 2-palmitoylglycerol [PMID 37199045]; Arsenic [PMID 25304211]; N(alpha)-methyl-L-tryptophan [PMID 31054353]; N-Nitrosopyrrolidine [PMID 32234424]; O-methyleugenol [PMID 32234424]; S-(1,2-dichlorovinyl)-L-cysteine [PMID 35811015]; aflatoxin B1 [PMID 27153756]; benzo[a]pyrene [PMID 22316170, 27901495, 32234424]; cisplatin [PMID 27392435]; copper(II) sulfate [PMID 19549813]; cytarabine [PMID 21198554]; lipopolysaccharide [PMID 35811015]; sodium arsenite [PMID 28595984, 34032870]; temozolomide [PMID 31758290]; troglitazone [PMID 25572481]; urethane [PMID 28818685].